Curated chemical-gene interactions, Comparative Toxicogenomics Database
Organism: Mus musculus

The compound results in decreased cleavage of protein:
- Casp1 (PMID 36627344)

The compound results in decreased expression of protein:
- Il1b (PMID 36627344)

Interactions in context:
- the compound inhibits the reaction [[Adenosine Triphosphate co-treated with lipopolysaccharide, E coli O55-B5] results in increased cleavage of CASP1 protein] (PMID 36627344)
- the compound inhibits the reaction [Adenosine Triphosphate results in increased expression of IL1B protein] (PMID 36627344)
- the compound inhibits the reaction [aluminum sulfate results in increased expression of IL1B protein] (PMID 36627344)
- the compound inhibits the reaction [lipopolysaccharide, E coli O55-B5 results in increased expression of IL1B protein] (PMID 36627344)
- the compound inhibits the reaction [Nigericin results in increased expression of IL1B protein] (PMID 36627344)
- the compound inhibits the reaction [NLRP3 protein results in increased secretion of IL1B protein] (PMID 36627344)
- the compound inhibits the reaction [lipopolysaccharide, E coli O55-B5 results in increased secretion of LDHA protein] (PMID 36627344)
- the compound inhibits the reaction [[Adenosine Triphosphate co-treated with lipopolysaccharide, E coli O55-B5] promotes the reaction [NLRP3 protein binds to PYCARD protein]] (PMID 36627344)
- the compound inhibits the reaction [[Adenosine Triphosphate co-treated with lipopolysaccharide, E coli O55-B5] results in increased activity of NLRP3 protein] (PMID 36627344)
- the compound inhibits the reaction [lipopolysaccharide, E coli O55-B5 results in increased activity of NLRP3 protein] (PMID 36627344)
- the compound inhibits the reaction [[Adenosine Triphosphate co-treated with lipopolysaccharide, E coli O55-B5] results in increased polymerization of PYCARD protein] (PMID 36627344)

Effects on cell and tissue processes:
- the compound results in increased negative regulation of NLRP3 inflammasome complex assembly, in Bone Marrow, Macrophages (PMID 36627344)
- the compound inhibits the reaction [lipopolysaccharide, E coli O55-B5 results in increased positive regulation of inflammatory response], in Lung (PMID 36627344)
- the compound inhibits the reaction [lipopolysaccharide, E coli O55-B5 results in increased positive regulation of monocyte extravasation], in Peritoneal Cavity (PMID 36627344)
- the compound inhibits the reaction [lipopolysaccharide, E coli O55-B5 results in increased positive regulation of neutrophil extravasation], in Lung (PMID 36627344)
- the compound inhibits the reaction [lipopolysaccharide, E coli O55-B5 results in increased positive regulation of NLRP3 inflammasome complex assembly], in Peritoneal Cavity (PMID 36627344)
- the compound inhibits the reaction [NLRP3 protein results in increased positive regulation of pyroptosis], in Bone Marrow, Macrophages (PMID 36627344)

Compound: tabersonine (MeSH C009373)
